Organism: Arabidopsis thaliana
Source: AraCyc 15.0

Steps:
1. L-phenylalanine => trans-cinnamate + ammonium (EC 4.3.1.25, 4.3.1.24)
   enzyme: phenylalanine ammonia-lyase, encoded by PAL4 (AT3G10340.1); evidence: computational
   enzyme: phenylalanine ammonia-lyase, encoded by PAL3 (AT5G04230.2); evidence: computational, PMID 7888622
   enzyme: phenylalanine ammonia lyase, encoded by PAL1 (AT2G37040.1); cofactors: 3,5-dihydro-5-methylidene-4H-imidazol-4-one; evidence: experimental
   enzyme: phenylalanine ammonia-lyase, encoded by PAL2 (AT3G53260.1); evidence: author statement, computational, PMID 7888622
   enzyme: phenylalanine ammonia lyase, encoded by PAL2 (AT3G53260.1); evidence: computational
2. H+ + trans-cinnamate + oxygen + NADPH => H2O + NADP+ + 4-coumarate (EC 1.14.13.11)
   enzyme: cinnamate 4-hydroxylase, encoded by ATC4H (AT2G30490.1); located in endoplasmic reticulum; evidence: experimental, PMID 9085571. Note: The cDNA encoding cinnamate-4-hydroxylase (C4H - CYP73A5) was isolated from Arabidopsis thaliana, recombinant expressed in insect cells and its function demonstrated. It has been shown that Arabidopsis CYP73A5 is a single-copy gene and appears to be coordinatedly expressed with other genes coding for enzymes such as phenylalanin-ammonium-lyase (PAL) and cinnamoyl-ligases (4CL) [PMID 9085571].

Genes (5): PAL4, PAL3, PAL1, PAL2, C4H

The pathway described above is: phenylpropanoid biosynthesis, initial reactions

Identifier: PWY1F-467
Pathway class: Cinnamate Biosynthesis
Part of: superpathway of scopolin and esculin biosynthesis
Linked pathways: 4-coumarate -> free phenylpropanoid acid biosynthesis -> phenylpropanoid biosynthesis -> flavonoid biosynthesis
Evidence: experimental
References: PMID 15276452, 9449848, 9235908

Summary:
The enzyme catalyzing the reaction from phenylalanin to trans-cinnamate, i.e. phenylalanine ammonia-lyase (PAL) has been characterized in Arabidopsis thaliana [PMID 15276452]. The next step is catalyzed by a cytochrome P450 dependent monooxygenase, i.e. cinnamate-4-hydroxylase that has been found together with its corresponding reductase in Arabidopsis. Its molecular function has been confirmed as recombinant proteins in yeast [PMID 9449848] [PMID 9235908]. Coumarate is a branching compound that gives rise to a variety of secondary compounds such as flavonoids, stilbenes and lignin.
